prostaglandin F2 isopropyl ester
Oryctolagus cuniculus, Comparative Toxicogenomics Database, MeSH C041158

Effects on cell and tissue processes:
- prostaglandin F2 isopropyl ester results in increased vasodilation, in Anterior Eye Segment, Blood Vessels (PMID 10785618)
